Eukaryotic Translation Termination
Signed pathway graph from Reactome. Organism: Homo sapiens.

eRF3-GTP:eRF1:80S Ribosome:mRNA:peptidyl-tRNA Complex is a complex of elongating polypeptide chain, GTP bound eRF3, ETF1
eRF3-GTP:eRF1:80S Ribosome:mRNA:peptidyl-tRNA Complex activates or gives rise to (+) eRF3-GDP:eRF1:80S Ribosome:mRNA:peptidyl-tRNA Complex; phosphate
eRF3-GDP:eRF1:80S Ribosome:mRNA:peptidyl-tRNA Complex activates or gives rise to (+) eRF3-GDP:eRF1:80S Ribosome:mRNA:tRNA Complex

Genes (1): ETF1